Pathway figure: Therapeutic strategies targeting immunosenescence
Paper: Unraveling immunosenescence in sepsis: from cellular mechanisms to therapeutics. Yanghanzhao Wang, et al. Cell Death Dis. 2025 Dec;16(1). PMC12084380, F5
Text mining of the figure suggests these Homo sapiens genes: MICE, TNF, CD38, ATM, FASN, TREM2

Caption: The potential treatments targeting immunosenescence could be classified as three aspects. Firstly, rejuvenating HSCs is a promising therapeutic strategy. FMT from young mice could enhance intestinal barrier and further reduce inflammatory cytokines in aged mice. Antibiotic treatment can also effectively eliminate bacteria in the circulation. Moreover, my-HSC depletion, IL-1 inhibitors and pharmacological interventions, could promote HSCs self-renewal, increase lymphoid output and suppress the release of inflammatory cytokines. Secondly, during early phase of sepsis, treatments targeting immunosenescence might suppress excessive inflammation. It is recommended to use TLR inhibitors or FASN inhibitors, which suppress TLRs/Mdy88-mediated signaling pathways, in order to inhibit accelerated aging of neutrophils. Nanoparticles-containing drugs could selectively promote neutrophil apoptosis and prevent the persistent existence of aged neutrophils. High-dose simvastatin could enhance the accuracy of neutrophil migration and thereby prevent remote organ damage. Since aged neutrophils exhibit an enhanced capacity to release NETs, NETs inhibitors can be used to suppress inflammation. Moreover, restoring the balance between NAD+ and NADH by using CD38 inhibitors, NAD+/NMN/CA, and Sirtuin activators, could induce macrophages to exhibit an anti-inflammatory phenotype. The upregulation of TREM2 could also suppress the senescent pro-inflammatory phenotype of macrophages. The usage of p38 inhibitor might inhibit SASP in T cells. Thirdly, it is necessary to prevent immunosuppressive state in the late stage of sepsis. Sirtuin inhibitors or the suppression of cGAS-STING signaling pathway might restore immune functions of macrophages. Moreover, the downregulation of PD-L1 on neutrophils, monocytes or B cells might reduce their interactions with T cells, which could inhibit T cell exhaustion and restore adaptive immune functions. The usage of IgM-enriched intravenous immunoglobulins and apoptosis inhibitors targeting lymphocytes might also improve the prognosis of patients. Finally, thymus regeneration or inhibiting the involution or atrophy of thymus can be tested in septic models or patients in the future. *Created with BioRender.com
